L-proline biosynthesis in Yersinia pestis bv. Antiqua (strain Antiqua)

Class: Amino-acid biosynthesis

Sub-pathway: L-glutamate 5-semialdehyde from L-glutamate
Step 1 of 2: Glutamate 5-kinase, gene proB (YPA_2714), UniProt Q1C4E6, EC 2.7.2.11
  L-glutamate + ATP = L-glutamyl 5-phosphate + ADP [RHEA:14877]
  Location: Cytoplasm
  Function: Catalyzes the transfer of a phosphate group to glutamate to form L-glutamate 5-phosphate.
  Evidence for the pathway: by sequence model
Step 2 of 2: Gamma-glutamyl phosphate reductase, gene proA (YPA_2713), UniProt Q1C4E7, EC 1.2.1.41
  L-glutamate 5-semialdehyde + phosphate + NADP(+) = L-glutamyl 5-phosphate + NADPH + H(+) [RHEA:19541]
  Location: Cytoplasm
  Function: Catalyzes the NADPH-dependent reduction of L-glutamate 5-phosphate into L-glutamate 5-semialdehyde and phosphate. The product spontaneously undergoes cyclization to form 1-pyrroline-5-carboxylate.
  Evidence for the pathway: by sequence model
